Text mining of the figure suggests these Homo sapiens genes: MAPK9, AKT3, MAPK14, MAPK12, MAPK11, AKT1, AKT2, MAPK13, MAPK1, MAPK10, STAT5B, MAPK3, MAPK8, STAT5A

Caption: The timing and the potential mechanisms underlying remote ischemic conditioning (RIC). The RIC stimulus can be applied prior to ischemia (preconditioning), after the onset of ischemia (perconditioning), or at the time of reperfusion (postconditioning). A variety of intracellular signaling mediators have been implicated in the protective effect of RIC. Three main mechanisms for transmitting the protective signal from the organ or tissue, in which the RIC stimulus is applied, to the target organ or tissue (these are not mutually exclusive): (1) neural pathway, (2) the release of circulating humoral factor(s), and (3) activation of a systemic protective effect (such as an anti-apoptotic or anti-inflammatory response).
Paper: Remote Ischemic Conditioning: From Bench to Bedside. Shiang Yong Lim, et al. Front Physiol. 2012;3:27. PMC3282534, F1
Pathway figure: Timing and the potential mechanisms underlying remote ischemic conditioning (RIC)
